MNXR121898: reaction in the MetaNetX namespace

Reaction: campestanol + Acceptor = a reduced two electron carrier + 5alpha-campestan-3-one
Not balanced or not checked.
Compounds:
- campestanol (MNXM1371753; chebi:36799), C28H50O, charge 0, SMILES CC(C)[C@H](C)CC[C@@H](C)[C@H]1CC[C@H]2[C@@H]3CC[C@H]4C[C@@H](O)CC[C@]4(C)[C@H]3CC[C@]12C
- Acceptor (MNXM8975; keggC:C00028)
- a reduced two electron carrier (MNXM36; metacycM:Donor-H2), H4*, charge 0, SMILES [H][*]([H])([H])[H]
- 5alpha-campestan-3-one (MNXM735167; chebi:18533), C28H48O, charge 0, SMILES CC(C)[C@H](C)CC[C@@H](C)[C@H]1CC[C@H]2[C@@H]3CC[C@H]4CC(=O)CC[C@]4(C)[C@H]3CC[C@]12C
EC numbers: 1.1

The same reaction in each source database:
- MetaCyc RXN-712: campestanol + an oxidized electron carrier <= (5alpha)-campestan-3-one + a reduced two electron carrier
- ModelSEED rxn41340: Campestanol + Acceptor = 5alpha-Campestan-3-one + Donor-H2
